Possible Homo sapiens genes, matched automatically to the figure's text: IFNAR2, IFNAR1, TYK2, JAK1, STAT1, STAT2, IRF9

Caption: Schematic diagram illustrating the mechanism by which pseudorabies virus TK protein inhibits type I IFN-mediated antiviral response. TK directly interacts with STAT1 and JAK1, which interferes with the JAK1-STAT1 interaction, thereby inhibiting STAT1 phosphorylation and impairing JAK-STAT signaling pathway activation
Paper: Pseudorabies virus TK protein antagonizes alpha interferon response by interfering with the JAK1-STAT1 interaction. Jingjing Song, et al. Virol Sin. 2026 Feb;41(1). PMC13007314, F7
Pathway figure: Schematic diagram illustrating the mechanism by which pseudorabies virus TK protein inhibits type I IFN-mediated antiviral response
